Protein: MAVS (mitochondrial antiviral signaling protein)
Species: Homo sapiens
Database: PhosphoSitePlus regulatory sites
Protein type: Adaptor/scaffold; Membrane protein, integral
UniProt: Q7Z434

Modified sites with a known effect (23):
- K7 succinylation: _MPFAEDkTYKYICR | domain CARD_2 | function: activity, induced | note: cellular antiviral response | PMID 32301534
- K7 ubiquitylation: _MPFAEDkTYKYICR | domain CARD_2 | function: protein degradation | process: autophagy, induced; transcription, inhibited; signaling pathway regulation | note: type I IFN signaling; inhibits RLR-mediated antiviral signaling | PMID 26246171; 28965816
- Y9 phosphorylation: PFAEDKTyKYICRNF | domain CARD_2 | function: protein degradation; molecular association, regulation | process: autophagy, induced; transcription, induced; signaling pathway regulation | protein binding: TRAF3 (induced); LC3A (induced); TRAF6 (induced) | note: NF-kB-dependent transcription ;  RIG-I-mediated IFN-beta signaling; phosphorylation of MAVS at Y9 enhances phosphorylation of IRF3; IFN-B promoter activation, MPTP induced microglial activation and neurotoxicity | PMID 22844514; 28141795
- K10 ubiquitylation: FAEDKTYkYICRNFS | domain CARD_2 | function: molecular association, regulation | protein binding: MAVS (induced) | PMID 27992402
- R41 methylation: LTARDQDrLRATCTL | function: activity, inhibited | note: PRMT9-mediated MAVS methylation inhibits MAVS aggregation and activation. | PMID 36028484
- R43 methylation: ARDQDRLrATCTLSG | function: activity, inhibited | note: PRMT9-mediated MAVS methylation inhibits MAVS aggregation and activation. | PMID 36028484
- R52 monomethylation: TCTLSGNrDTLWHLF | function: molecular association, regulation | protein binding: RIGI (disrupted) | note: abolishes MAVS agregation | PMID 34171297
- S233 phosphorylation: SFQPLARsTPRASRL | function: molecular association, regulation | protein binding: PLK1 (induced) | PMID 19546225
- T234 phosphorylation: FQPLARStPRASRLP | function: molecular association, regulation | protein binding: PLK1 (induced) | PMID 19546225
- K311 ubiquitylation: PVNTVALkVPANPAS | function: protein degradation; molecular association, regulation | process: autophagy, induced | protein binding: MAVS (induced) | note: RNF34-induced K63-K27 ubiquitination transition promoting autophagic degradation of MAVS aggregates | PMID 27992402; 31304625
- S324 O-GlcNAc: ASVSTVPsKLPTSSK | function: phosphorylation | note: positively regulates phosphorylation of S442 (data from MAVS 7A mutant) | PMID 31461653
- T328 O-GlcNAc: TVPSKLPtSSKPPGA | function: phosphorylation | note: positively regulates phosphorylation of S442 (data from MAVS 7A mutant) | PMID 31461653
- S329 O-GlcNAc: VPSKLPTsSKPPGAV | function: phosphorylation | note: positively regulates phosphorylation of S442 (data from MAVS 7A mutant) | PMID 31461653
- S330 O-GlcNAc: PSKLPTSsKPPGAVP | function: phosphorylation | note: positively regulates phosphorylation of S442 (data from MAVS 7A mutant) | PMID 31461653
- S338 O-GlcNAc: KPPGAVPsNALTNPA | function: phosphorylation | note: positively regulates phosphorylation of S442 (data from MAVS 7A mutant) | PMID 31461653
- T342 O-GlcNAc: AVPSNALtNPAPSKL | function: phosphorylation | note: positively regulates phosphorylation of S442 (data from MAVS 7A mutant) | PMID 31461653
- S347 O-GlcNAc: ALTNPAPsKLPINST | function: phosphorylation | note: positively regulates phosphorylation of S442 (data from MAVS 7A mutant) | PMID 31461653
- K362 ubiquitylation: RAGMVPSkVPTSMVL | function: protein degradation | PMID 20483786; 31270229
- K371 ubiquitylation: PTSMVLTkVSASTVP | function: protein degradation | process: transcription, inhibited | PMID 29769269
- K420 ubiquitylation: GLGSELSkPGVLASQ | function: protein degradation | process: transcription, inhibited | PMID 29769269
- S442 phosphorylation: CFEDLAIsASTSLGM | function: molecular association, regulation; phosphorylation | process: signaling pathway regulation | protein binding: IRF3 (induced) | note: induces phosphorylation of IRF3, regulates IFN signaling; induces IFN production | PMID 25636800; 31461653
- K461 ubiquitylation: GPEENEYkSEGTFGI | function: protein degradation; molecular association, regulation | protein binding: MAVS (induced) | PMID 20483786; 27992402; 31270229
- K500 ubiquitylation: PRPQADRkFQEREVP | function: protein degradation; molecular association, regulation | process: transcription, inhibited; signaling pathway regulation | protein binding: IKKE (induced) | PMID 19380491; 26246171; 29769269
